Organism: Mycobacterium bovis (strain ATCC BAA-935 / AF2122/97)

Member: Short-chain Z-isoprenyl diphosphate synthase, gene BQ2027_MB1115, UniProt Q7U0P8, EC 2.5.1.68
  isopentenyl diphosphate + (2E)-geranyl diphosphate = (2Z,6E)-farnesyl diphosphate + diphosphate [RHEA:23300]
  Cofactors: Mg(2+)
  Function: Generates Z-farnesyl diphosphate (Z-FPP) from isopentenyl pyrophosphate (IPP). Z-FPP is the precursor of decaprenyl diphosphate, which has a central role in the biosynthesis of the mycobacterial cell wall (By similarity).

Pathway: decaprenyl phosphate biosynthesis (phospholipid metabolism) in Mycobacterium bovis (strain ATCC BAA-935 / AF2122/97).
